Pathway figure: GPCRs mediated signaling pathways
Paper: G Protein-Coupled Receptors (GPCRs) in Alzheimer’s Disease: A Focus on BACE1 Related GPCRs. Juan Zhao, et al. Front Aging Neurosci. 2016;8:58. PMC4805599, Figure 1

Caption: Model of GPCRs mediated signaling pathways. In classical model, heterotrimeric G proteins (α, β, γ subunits) mediate signal transduction via the receptor. Signal transduction initiated when ligands bind to GPCRs. The resulting conformation change promotes the exchange of GDP for GTP on the Galpha subunit of G proteins. Gs activates AC leading to the production of cAMP in cells, then cAMP binds to the regulatory subunit of PKA, regulating the phosphorylation of the GPCR and leading the process of desensitization of GPCR. PKA can regulate the level of CREB (Zeitlin et al., ) and mediates MAPK ERK pathway (New and Wong, ). Gq/11 controls the activity of PLC, which hydrolyzes PIP2 to generate IP3 and DAG. IP3 and DAG in turn lead to an increase in the intracellular concentrations of free Ca2+, regulation of NFκB (Arendash et al., ) and the activation of a number of protein kinases and pathways, including PKC/MAPK/ERK (Ritter and Hall, ). GPCR activate PI3K/Akt cascades through Gβγ (New and Wong, ). Gi inhibits AC, and G12/13 is suggested to activate GSK3 in neuronal cells (Sayas et al., ,). GSK3 is involved in tau phosphorylation with regard to AD pathology (Ly et al., ). And Akt and PKC can inhibit GSK3 activity (New and Wong, ; Langmead et al., ). Abbreviations: GPCR(s), G protein-coupled receptor(s); GDP, guanosine diphosphate; GTP, guanosine triphosphate; AC, adenyl cyclase; cAMP, cyclic adenosine monophosphate; PKA, protein kinase A; CREB, cAMP response element-binding protein; MAPK, mitogen-activated protein kinase; ERK, extracellular signal-regulated kinase; PLC, phospholipase C; PIP2, phosphatidylinositol 4, 5-bisphosphate; IP3, inositol triphosphate; DAG, diacylglycerol; NFκB, nuclear factor kappa-light-chain-enhancer of activated B cells; PKC, protein kinase C; PI3K, phosphotidylinositol 3-kinase; Akt, protein kinase B; GSK3, glycogen synthase kinase-3; AD, Alzheimer’s Disease.
